Mgll (MGI:MGI:1346042)
Organism: Mus musculus
Type: Gene Ontology causal activity model

Annotated activities:
- Mgll acts causally upstream of or within long-term synaptic depression [mutant phenotype: PMID 20657592]
- Mgll acts causally upstream of or within regulation of axon extension [mutant phenotype: PMID 20962221]
Other statements:
- Mgll (located in axon) [direct assay: PMID 20962221]
- Mgll (located in synapse) [direct assay: PMID 20962221]
- Mgll (located in varicosity (part of cerebral cortex)) [direct assay: PMID 20962221]